# Pparg (peroxisome proliferator activated receptor gamma)

Organism: Mus musculus
Source: PhosphoSitePlus regulatory sites

Modified sites with a known effect (18):
- S16 phosphorylation: WPTNFGIsSVDLSVM | domain PPARgamma_N | function: intracellular localization | process: transcription, altered | PMID 20026644
- S21 phosphorylation: GISSVDLsVMEDHSH | domain PPARgamma_N | function: intracellular localization | process: transcription, altered | PMID 20026644
- K33 sumoylation: HSHSFDIkPFTTVDF | domain PPARgamma_N | function: activity, inhibited | PMID 23826177
- K77 sumoylation: QEYQSAIkVEPASPP | domain PPARgamma_N | function: molecular association, regulation; activity, inhibited | process: apoptosis, inhibited; transcription, inhibited | protein binding: HDAC3 (induced); N-CoR1 (induced) | PMID 16127449; 23826177; 30419807
- Y78 phosphorylation: SSISAPHyEDIPFTR | domain PPARgamma_N | process: cell motility, altered | note: suppresses the secretion of cytokines and chemokines from adipocytes | PMID 26385316
- S82 phosphorylation: AIKVEPAsPPYYSEK | function: intracellular localization | process: cell growth, induced; transcription, induced | note: promoter of PFKFB4 | PMID 21690289; 27769068
- K107 sumoylation: QEYQSAIkVEPASPP | domain PPARgamma_N | function: molecular association, regulation; activity, inhibited | process: cell differentiation, inhibited; cell motility, induced; cell growth, induced; apoptosis, inhibited; transcription, altered; transcription, inhibited | other binding: DNA (disrupted) | note: SENP3 desumoylated PPAR-gamma and enhanced its activity to promote-the expression of adipogenic marker genes such as C/EBPa, adiponectin and FABP4 | PMID 16534556; 18832723; 19339015; 20950277; 34249943
- S112 phosphorylation: AIKVEPAsPPYYSEK | function: sumoylation; molecular association, regulation; intracellular localization; activity, inhibited | process: cell differentiation, inhibited; cell differentiation, altered; cell growth, induced; cell differentiation, induced; transcription, inhibited; cell growth, altered | protein binding: WWTR1 (induced) | PMID 12777391; 14536066; 16534556; 18204460; 21994940; 26206105; 27341689; 31708444; 33539723; 33567272; 36840344; 38235323
- K222 ubiquitylation: HLYDSYIkSFPLTKA | function: protein degradation | PMID 36737649
- R240 dimethylation: NPESADLrALAKHLY | function: intracellular localization | process: transcription, induced | note: PRMT4-mediated iWAT browning; Recruits PRDM16 to induce the thermogenic transcriptome | PMID 37216643
- K268 ubiquitylation: ARAILTGkTTDKSPF | function: protein degradation; ubiquitination | process: cell differentiation, inhibited | PMID 31653699
- K268 acetylation: ARAILTGkTTDKSPF | function: protein degradation; acetylation; molecular association, regulation | protein binding: N-CoR1 (induced) | note: Impairs adipose plasticity During metabolic adaptions,  mediates the diurnal cycle of adipose metabolism by destabilizing BMAL, rhythmicity in glucose tolerance and insulin sensitivity; deacetylation mediates TZD-induced browning of white adipocytes enhancing expression of BAT genes | PMID 22863012; 36394167
- S273 phosphorylation: TGKTTDKsPFVIYDM | function: activity, induced; molecular association, regulation | process: cell differentiation, inhibited; translation, altered; transcription, induced; transcription, inhibited; transcription, altered | protein binding: Trap150 (induced) | PMID 20651683; 25409143; 30008738; 32941798; 34431242; 34526909; 37189379; 37230992
- K293 acetylation: GEDKIKFkHITPLQE | function: protein degradation; acetylation; molecular association, regulation | protein binding: N-CoR1 (induced); PRDM1 (induced) | note: Impairs adipose plasticity During metabolic adaptions,  mediates the diurnal cycle of adipose metabolism by destabilizing BMAL, rhythmicity in glucose tolerance and insulin sensitivity | PMID 22863012; 36394167
- K293 ubiquitylation: GEDKIKFkHITPLQE | function: protein degradation; ubiquitination | process: cell differentiation, inhibited | PMID 31653699
- K365 sumoylation: FGDFMEPkFEFAVKF | domain Hormone_recep | function: molecular association, regulation | process: apoptosis, inhibited; transcription, altered; transcription, inhibited | protein binding: HDAC3 (induced); N-CoR1 (induced) | PMID 16127449; 23826177; 30419807
- K395 sumoylation: FGDFMEPkFEFAVKF | domain Hormone_recep | function: activity, inhibited | process: cell differentiation, inhibited | note: SENP3 desumoylated PPAR-gamma and enhanced its activity to promote-the expression of adipogenic marker genes such as C/EBPa, adiponectin and FABP4 | PMID 34249943
- K432 ubiquitylation: ESSQLFAkVLQKMTD | domain Hormone_recep | function: protein degradation | process: transcription, inhibited | PMID 24072712

Protein type: DNA-binding; Nuclear receptor; Transcription factor
UniProt: P37238-2
